a 2-acyl-sn-glycero-3-phospho-D-myo-inositol + octadecanoyl-CoA = 1-octadecanoyl-2-acyl-sn-glycero-3-phospho-1D-myo-inositol + CoA
Rhea reaction RHEA:43964

Left side:
- a 2-acyl-sn-glycero-3-phospho-D-myo-inositol [2-acyl-sn-glycero-3-phospho-1D-myo-inositol(1−)]: CHEBI:64872; formula C10H17O12PR, charge -1; SMILES *C(=O)O[C@H](CO)COP(=O)([O-])O[C@@H]1[C@H](O)[C@H](O)[C@@H](O)[C@H](O)[C@H]1O
- octadecanoyl-CoA [stearoyl-CoA(4−)]: CHEBI:57394; formula C39H66N7O17P3S, charge -4; SMILES CCCCCCCCCCCCCCCCCC(=O)SCCNC(=O)CCNC(=O)[C@H](O)C(C)(C)COP(=O)([O-])OP(=O)([O-])OC[C@H]1O[C@@H](n2cnc3c(N)ncnc32)[C@H](O)[C@@H]1OP(=O)([O-])[O-]
Right side:
- 1-octadecanoyl-2-acyl-sn-glycero-3-phospho-1D-myo-inositol [1-octadecanoyl-2-acyl-sn-glycero-3-phospho-1D-myo-inositol(1−)]: CHEBI:65055; formula C28H51O13PR, charge -1; SMILES *C(=O)O[C@H](COC(=O)CCCCCCCCCCCCCCCCC)COP(=O)([O-])O[C@@H]1[C@H](O)[C@H](O)[C@@H](O)[C@H](O)[C@H]1O
- CoA [coenzyme A(4−)]: CHEBI:57287; formula C21H32N7O16P3S, charge -4; SMILES CC(C)(COP(=O)([O-])OP(=O)([O-])OC[C@H]1O[C@@H](n2cnc3c(N)ncnc32)[C@H](O)[C@@H]1OP(=O)([O-])[O-])[C@@H](O)C(=O)NCCC(=O)NCCS
Reaction SMILES (left to right): *C(=O)O[C@H](CO)COP(=O)([O-])O[C@@H]1[C@H](O)[C@H](O)[C@@H](O)[C@H](O)[C@H]1O.CCCCCCCCCCCCCCCCCC(=O)SCCNC(=O)CCNC(=O)[C@H](O)C(C)(C)COP(=O)([O-])OP(=O)([O-])OC[C@H]1O[C@@H](N2C=NC3=C2N=CN=C3N)[C@H](O)[C@@H]1OP(=O)([O-])[O-]>>*C(=O)O[C@H](COC(=O)CCCCCCCCCCCCCCCCC)COP(=O)([O-])O[C@@H]1[C@H](O)[C@H](O)[C@@H](O)[C@H](O)[C@H]1O.CC(C)(COP(=O)([O-])OP(=O)([O-])OC[C@H]1O[C@@H](N2C=NC3=C2N=CN=C3N)[C@H](O)[C@@H]1OP(=O)([O-])[O-])[C@@H](O)C(=O)NCCC(=O)NCCS
Status: approved, chemically balanced.
Specific form of: a 2-acyl-sn-glycero-3-phospho-D-myo-inositol + an acyl-CoA = a 1,2-diacyl-sn-glycero-3-phospho-(1D-myo-inositol) + CoA (RHEA:35271)

Enzymes curated in Swiss-Prot (5 proteins, 5 organisms):
- Caenorhabditis elegans: bus-18, Lysophosphatidylinositol acyltransferase 10 (Q20800; physiological direction left-to-right; experimental; PMID:20668164)
- Mus musculus (Mouse): Lclat1, Lysocardiolipin acyltransferase 1 (Q3UN02; physiological direction left-to-right; experimental; PMID:20668164)
- Danio rerio (Zebrafish) (Brachydanio rerio): lclat1, Lysocardiolipin acyltransferase 1 (Q6NYV8; physiological direction left-to-right; by similarity)
- Gallus gallus (Chicken): LCLAT1, Lysocardiolipin acyltransferase 1 (Q5F3X0; physiological direction left-to-right; by similarity)
- Homo sapiens (Human): LCLAT1, Lysocardiolipin acyltransferase 1 (Q6UWP7; physiological direction left-to-right; by similarity)

Literature: PMID:19796168, PMID:20668164
